terminal olefins biosynthesis II

2 reactions in ModelSEED biochemistry, ordered through shared intermediates.

1. fatty-acyl-[acp] elongase/decarboxylase (rxn23514): Malonyl-CoA + Long-Chain-Acyl-ACPs <=> CoA + 2 CO2 + ACP + Terminal-Olefins. EC 2.3.1.-
2. unnamed reaction (rxn47451): H+ + Malonyl-CoA + Acyl-[acyl-carrier protein] + Donor-H2 <=> CoA + 2 CO2 + ACP + Acceptor + Terminal-Olefins

Classes: Alkene Biosynthesis; Olefin Biosynthesis; Carbohydrate Biosynthesis